Pathway figure: Potential mechanisms of HDAC3 in microglial activation and/or neuropathic pain
Paper: Histone deacetylases: the critical enzymes for microglial activation involved in neuropathic pain. Yi Ding, et al. Front Pharmacol. 2025;16(NA). PMC11922887, F2
Possible Homo sapiens genes, matched automatically to the figure's text: SIRT1, LRRK2, HDAC3, STAT1, TET2, AIM2, CGAS

Caption: Schematic diagram of the potential mechanisms of HDAC3 in microglial activation and/or neuropathic pain. Injuries including spinal cord injury and ischemic stroke not only induce HDAC3 expression, but also promote HDAC3 activity through phosphorylation modification by the LRRK2/MAPK/ERK signaling pathway. HDAC3 expression and activity have several effects: (1) They inhibit the Sirt1/Nrf2 pathway to decrease the expression of heme oxygenase-1 (HO-1) and NAD(P)H quinone oxidoreductase 1 (NQO1), leading to the transcription of inflammation-related genes; (2) They decrease STAT1 expression and acetylation, as well as NF-κB p65 acetylation. Acetylated NF-κB p65 and the complex formed with acetylated STAT1 and NF-κB p65 both suppress the transcriptional activity of NF-κB p65, thereby reducing neuroinflammation; (3) They induce the formation of the AIM2 inflammasome through diminishing STAT1 acetylation and subsequently enhancing STAT1 tyrosine phosphorylation and activation in microglia. Furthermore, HDAC3 promotes NF-κB p65 deacetylation and nuclear localization, contributing to the activation of the cGAS-STING pathway and neuroinflammation. The deacetylation of NF-κB p65 also enhances the activation of downstream NF-κB target genes related to inflammation, such as Cox1 and Cox2, which are enzymes involved in PGE2 synthesis. Additionally, TET2 can recruit and interact with HDAC3 and acetylated NF-κB p65, leading to p65 deacetylation and consequently downregulating the transcription of proinflammatory cytokine genes in microglia
